# Cytochrome c oxidase subunit 1 (gene MT-CO1, UniProt P00396, BMDBP00004)

Organism: Bos taurus
Type: enzyme
EC: 7.1.1.9
General function: Energy production and conversion
Specific function: Cytochrome c oxidase is the component of the respiratory chain that catalyzes the reduction of oxygen to water. Subunits 1-3 form the functional core of the enzyme complex. CO I is the catalytic subunit of the enzyme. Electrons originating in cytochrome c are transferred via the copper A center of subunit 2 and heme A of subunit 1 to the bimetallic center formed by heme A3 and copper B.

## Associated metabolites
Copper; Iron; Heme

## Pathways
Energy metabolism; Oxidative phosphorylation